Nogalamycin biosynthetic gene cluster (DoBISCUIT) (part 3 of 3)

Organism: Streptomyces nogalater; strain ATCC 27451 (=NBRC 13445)

- snoaE (Nogl_00320, AJ224512 32924-31953, -): cyclase/dehydratase. 1st ring; 3.4 other modification
  PMID 8668120: A gene cluster involved in nogalamycin biosynthesis from Streptomyces nogalater: sequence analysis and complementation of early-block mutations in the anthracycline pathway. (Mol Gen Genet. , 1996) PMID 9268006: Isolation and characterization of 8-demethoxy steffimycins and generation of 2,8-demethoxy steffimycins in Streptomyces steffisburgensis by the nogalamycin biosynthesis genes. (J Antibiot (Tokyo). , 1997) Curator's comment: [PMID: 8668120](1996) S. nogalaterのanthracycline生合成gene clusterを解析。 11kb領域に11ORFs(snoEDCBA123XYZ)が同定されている。 deduced function SnoE: aromatase snoBCDEの機能予測はDaunorubicin生合成遺伝子への類似性から。 type II polyketideにおけるfirst ring aromataseに似ている。 この論文でシークエンスされているのはN末の134aaのみだが、全長を含むplasmidも使用している。 --- 同じ著者らの報告。 [PMID: 9268006](1997) steffimycinは非還元polyketideから1st ringを形成し、この非還元に由来するOH基がmethyl化されたC-2 methoxy基を持つ。 steffimycinを産生するS.steffisburgensisにpSYE35(snoD,snoE)を導入すると、C-2の置換基(methoxy基)がなくなる。KR_snoDだけの導入ではそうならない。 Related Reference ACC Q54221 NITE Griseu_00050 PmId PMID 8169211: Cloning, sequencing, and analysis of the griseusin polyketide synthase gene cluster from Streptomyces griseus. (J Bacteriol. , 1994) PMID 9195917: Domain analysis of the molecular recognition features of aromatic polyketide synthase subunits. (J Biol Chem. , 1997) PMID 10467128: Heterologous expression, purification, reconstitution and kinetic analysis of an extended type II polyketide synthase. (Chem Biol. , 1999) Curator's comment: Blast 6th, id53%, 7e-89 Streptomyces griseus
- snoaD (Nogl_00330, AJ224512 33773-32985, -): putative polyketide C-9 ketoreductase. 3.3 modification reduction
  PMID 8668120: A gene cluster involved in nogalamycin biosynthesis from Streptomyces nogalater: sequence analysis and complementation of early-block mutations in the anthracycline pathway. (Mol Gen Genet. , 1996) PMID 9268006: Isolation and characterization of 8-demethoxy steffimycins and generation of 2,8-demethoxy steffimycins in Streptomyces steffisburgensis by the nogalamycin biosynthesis genes. (J Antibiot (Tokyo). , 1997) Curator's comment: [PMID: 8668120](1996) S. nogalaterのanthracycline生合成gene clusterを解析。 11kb領域に11ORFs(snoEDCBA123XYZ)が同定されている。 deduced function SnoD: ketoreductase snoBCDEの機能推定はDaunorubicin生合成遺伝子への類似性から。 新生polyketide鎖の領域特異的ketoreductionを触媒するpolyketideのketoreductaseに似ている。 そのようなketoreductaseでの変異は2-OH anthracyclinesやそれらの中間体の形成をもたらす。 2-OH-aklanonic acidを蓄積するS.galilaeus mutant H061はpSY24(snoD)で相補され、aglycone部分としてaklavinoneを持つanthracyclinesが得られた。 --- 同じ著者らの報告。 [PMID: 9268006](1997) steffimycinは非還元polyketideから1st ringを形成し、この非還元に由来するOH基がmethyl化されたC-2 methoxy基を持つ。 steffimycinを産生するS.steffisburgensisにpSYE35(snoD,snoE)を導入すると、C-2の置換基(methoxy基)がなくなる。KR_snoDだけの導入ではそうならない。 Related Reference ACC Q56166 NITE Jado_00110 PmId PMID 7881555: Cloning and characterization of polyketide synthase genes for jadomycin B biosynthesis in Streptomyces venezuelae ISP5230. (Microbiology. , 1994) PMID 9224566: Iterative type II polyketide synthases, cyclases and ketoreductases exhibit context-dependent behavior in the biosynthesis of linear and angular decapolyketides. (Chem Biol. , 1997)
- snoaC (Nogl_00340, AJ224512 34023-34883, +): putative nogalonic acid O-methyltransferase. 3.2 modification methylation; EC 2.1.1.-
  PMID 8668120: A gene cluster involved in nogalamycin biosynthesis from Streptomyces nogalater: sequence analysis and complementation of early-block mutations in the anthracycline pathway. (Mol Gen Genet. , 1996) Curator's comment: S. nogalaterのanthracycline生合成gene clusterを解析。 11kb領域に11ORFs(snoEDCBA123XYZ)が同定されている。 deduced function SnoC: Aklanonic acid methyl transferase snoBCDEの機能推定はDaunorubicin生合成遺伝子との類似性から。 dauCへの相同性に基づき、SnoCはaklanonic acidのメチル化をすると推定されている。 Related Reference ACC Q54818 NITE Adria_00310 PmId PMID 7601857: Functional characterization and transcriptional analysis of a gene cluster governing early and late steps in daunorubicin biosynthesis in Streptomyces peucetius. (J Bacteriol. , 1995) Curator's comment: Blast 6th, id62%, 2e-95 Streptomyces peucetius Putative uncharacterized protein [DoBISCUIT]aklanonic acid O-methyltransferase_dnrC Streptomyces lividans TK24にpWHM918 (carrying dnrC)導入。 この株はaklanonic acid → aklanonic acid methylester(AAME)の変換ができる。 この変換でできた産物をdpsB(-)mutantに加えると、RHOへ変換可能。よって正しい中間体。 これらの演繹は、相同なStreptomyces sp. strain C5 dauC geneの機能と完全に一致する。
- snoaB (Nogl_00350, AJ224512 35279-34923, -): 12-deoxynogalonic acid C-12 oxygenase. anthraquinone; 3.3 modification reduction
  PMID 8668120: A gene cluster involved in nogalamycin biosynthesis from Streptomyces nogalater: sequence analysis and complementation of early-block mutations in the anthracycline pathway. (Mol Gen Genet. , 1996) PMID 19255477: Expression, purification and crystallization of the cofactor-independent monooxygenase SnoaB from the nogalamycin biosynthetic pathway. (Acta Crystallogr Sect F Struct Biol Cryst Commun. , 2009) PMID 20052967: Crystal structure of the cofactor-independent monooxygenase SnoaB from Streptomyces nogalater: implications for the reaction mechanism. (Biochemistry. , 2010) PMID 27307041: Monooxygenase Substrates Mimic Flavin to Catalyze Cofactorless Oxygenations. (J Biol Chem. , 2016) Curator's comment: [PMID: 8668120](1996) S. nogalaterのanthracycline生合成gene clusterを解析。 11kb領域に11ORFs(snoEDCBA123XYZ)が同定されている。 deduced function SnoB: mono-oxygenase snoBCDEの機能推定はDaunorubicin生合成遺伝子への類似性から。 -- [PMID: 19255477](2009) SnoaBは、 12-deoxy-nogalonic acid → nogalonic acid へのposition12でのoxygenationを触媒する12-deoxy-nogalonic acid oxygenaseである。 prosthetic group, cofactor or metal ionの助けなしにoxygenation反応を実行するsmall cofactor-free oxygenasesのfamilyに属する。 methinonine→selenomethionine置換したmutantでoxygenase activityを測定して、wildと比較している。 -- [PMID: 20052967](2010) abstract vitroでの(18)O2実験で、基質に取り込まれた酸素原子が酸素分子に由来することを確認。 結晶構造解析、site-directed mutagenesis実験により酵素反応に重要な残基を同定し、反応メカニズムを提唱。 Related Reference ACC Q8VWB4 PmId PMID 12399480: Expression, purification, and characterization of AknX anthrone ox
- snorA (Nogl_00360, AJ224512 37383-35386, -): transcriptional regulator. SARP family; 4.1 transcriptional regulator
  PMID 8668120: A gene cluster involved in nogalamycin biosynthesis from Streptomyces nogalater: sequence analysis and complementation of early-block mutations in the anthracycline pathway. (Mol Gen Genet. , 1996) PMID 9349712: Characterization of Streptomyces nogalater genes encoding enzymes involved in glycosylation steps in nogalamycin biosynthesis. (Mol Gen Genet. , 1997) Curator's comment: [PMID: 8668120](1996) S. nogalaterのanthracycline生合成gene clusterを解析。 11kb領域に11ORFs(snoEDCBA123XYZ)が同定されている。 deduced function snoA(665aa): regulatory regulatory geneに傷害があると予測されるS.nogalater mutant Sno-615を、SnoAのN末415aaを含んだpSY22で完全に相補することができ、wild S.nogalaterと同じ量のnogalamycinを産生できた。 wild S.nogalater and S.galilaeusにpSY22を導入すると、S.nogalaterではわずかにnogalamycin産生増加、S.galilaeusでは効果なし。 SnoAは、少なくともminimal PKSのregulationに関与するとされている。 --- [PMID: 9349712](1997) ermE or snoAを含むvectorsを用いないとaclacinomycin経路でのrhodosamine and 2-deoxyfucoseの生合成ができないS.galilaeus mutant H039の相補実験がうまくいかない。 snoAを含むvectorではsnoEまで含むfragmentでないと相補できないことから、このclusterのpromoterはsnoE上流にあり、これらの遺伝子はsnoAの発現によって調節されると示唆された。 sno minimal PKSのtranscriptional activatorであるSnoAは、nogalamycin sugar moietyの生合成に関与するsnoFGHの発現にも必要である。 Related Reference ACC Q2MGB3 NITE Fred_00260 PmId PMID 18556785: Identification and utility of FdmR1 as a Streptomyces antibiotic regulatory protein activator for fredericamycin production in Streptomyces griseus ATCC 49344 and heterologous hosts. (J Bacteriol. , 2008) Curator's comment: Blast 48th, id39%, 4e-68 Streptomyces g
- snoa1 (Nogl_00370, AJ224512 38140-39432, +): polyketide synthase beta-ketoacyl synthase subunit. type II PKS; 1.1 PKS
  domain order (lower case is inactive): KS
  PMID 8668120: A gene cluster involved in nogalamycin biosynthesis from Streptomyces nogalater: sequence analysis and complementation of early-block mutations in the anthracycline pathway. (Mol Gen Genet. , 1996) Curator's comment: S. nogalaterのanthracycline生合成gene clusterを解析。 11kb領域に11ORFs(snoEDCBA123XYZ)が同定されている。 sno1: KS, AT aclacinomycin生合成がブロックされたS.galilaeus mutantsの相補により、S. nogalater minimal PKSを確認している。
- snoa2 (Nogl_00380, AJ224512 39429-40658, +): polyketide synthase chain length factor subunit. type II PKS; 1.1 PKS
  domain order (lower case is inactive): CLF
  PMID 8668120: A gene cluster involved in nogalamycin biosynthesis from Streptomyces nogalater: sequence analysis and complementation of early-block mutations in the anthracycline pathway. (Mol Gen Genet. , 1996) Curator's comment: S. nogalaterのanthracycline生合成gene clusterを解析。 11kb領域に11ORFs(snoEDCBA123XYZ)が同定されている。 sno2: CLF aclacinomycin生合成がブロックされたS.galilaeus mutantsの相補により、S. nogalater minimal PKSを確認している。
- snoa3 (Nogl_00390, AJ224512 40718-40978, +): polyketide synthase acyl carrier protein subunit. type II PKS; 1.1 PKS
  domain order (lower case is inactive): ACP
  PMID 8668120: A gene cluster involved in nogalamycin biosynthesis from Streptomyces nogalater: sequence analysis and complementation of early-block mutations in the anthracycline pathway. (Mol Gen Genet. , 1996) Curator's comment: S. nogalaterのanthracycline生合成gene clusterを解析。 11kb領域に11ORFs(snoEDCBA123XYZ)が同定されている。 sno3: ACP aclacinomycin生合成がブロックされたS.galilaeus mutantsの相補により、S. nogalater minimal PKSを確認している。
- snogX (Nogl_00400, AJ224512 41002-41739, +): putative NDP-hexose N-methyltransferase. nogalamine; 2.3 modification addition of sugar moiety; EC 2.1.1.-
  PMID 8668120: A gene cluster involved in nogalamycin biosynthesis from Streptomyces nogalater: sequence analysis and complementation of early-block mutations in the anthracycline pathway. (Mol Gen Genet. , 1996) PMID 11683270: The entire nogalamycin biosynthetic gene cluster of Streptomyces nogalater: characterization of a 20-kb DNA region and generation of hybrid structures. (Mol Genet Genomics. , 2001) Curator's comment: [PMID: 8668120](1996) S. nogalaterのanthracycline生合成gene clusterを解析。 11kb領域に11ORFs(snoEDCBA123XYZ)が同定されている。 SnoX: Methylase 配列解析のみ。 -- [PMID: 11683270](2001) S. nogalater genomic DNA fragmentの配列解析と、異種性発現による産物解析。 nogalamycin生合成に関する20ORFsが明らかになった。 配列解析からN-methyltransferase_snogAを同定。 [PMID: 8668120]で同定されているsnogX(snoX)と共にnogalamineのamino基をdimethylateするのかもしれないと言っているが、他のhomologuesでは1geneがdimethylateを担っていることも気にしている。 Related Reference ACC Q9ZGH6 NITE Pikro_00100 PmId PMID 9770448: A gene cluster for macrolide antibiotic biosynthesis in Streptomyces venezuelae: architecture of metabolic diversity. (Proc Natl Acad Sci U S A. , 1998) PMID 12119032: Expression, purification, and characterization of two N,N-dimethyltransferases, tylM1 and desVI, involved in the biosynthesis of mycaminose and desosamine. (Biochemistry. , 2002) Curator's comment: Blast 10th, id56%, 1e-70 Streptomyces venezuelae_desVI N,N-dimethyltransferase --- [PMID: 9770448](1998) 12員環骨格を持つMethymycin and Neomethymycinと、14員環骨格を持つNarbomycin and Pikromycinの生合成で共有されるclusterの同定。 DesVI: N,N-Dimethyltransferase
- snogY (Nogl_00410, AJ224512 42819-41785, -): demethoxynogalose C-2' O-methyltransferase. nogalose; 2.3 modification addition of sugar moiety; EC 2.1.1.-
  PMID 8668120: A gene cluster involved in nogalamycin biosynthesis from Streptomyces nogalater: sequence analysis and complementation of early-block mutations in the anthracycline pathway. (Mol Gen Genet. , 1996) PMID 11683270: The entire nogalamycin biosynthetic gene cluster of Streptomyces nogalater: characterization of a 20-kb DNA region and generation of hybrid structures. (Mol Genet Genomics. , 2001) PMID 22120896: Identification of late-stage glycosylation steps in the biosynthetic pathway of the anthracycline nogalamycin. (Chembiochem. , 2012) Curator's comment: [PMID: 8668120](1996) S. nogalaterのanthracycline生合成gene clusterを解析。 11kb領域に11ORFs(snoEDCBA123XYZ)が同定されている。 snoYの推定AA配列は、似ているものなし。 --- [PMID: 11683270](2001) S. nogalater genomic DNA fragmentの配列解析と、異種性発現による産物解析。 nogalamycin生合成に関する20ORFsが明らかになった。 配列比較で、snogY, snogL, snogMがnogalose生合成のために必要なO-methylTFかもしれないと明らかになった。どれがどこのメチル化を担うか、またその順番はわかっていない。 snogYの同定はこの論文ではなく、上記論文を引用している。 --- [PMID: 22120896](2012) aglycone生合成とdeoxysugar形成に必要な29ORFsを含むpSnogaoriを異種ホストS. albusに導入。 ・3',4'-demethoxynogalose-1-hydroxynogalamycinone ・nogalamineがC-C結合ありrhodosamineで置換されたnogalamycin R ・nogalamineがC-C結合なし2-deoxyfucoseで置換されたnogalamycin F がS. albus/pSnogaoriで産生された。 sno clusterにあるO-methyltransferase候補のうち、pSnogaoriにはsnogYが含まれるが、snogM and snogLは含まれない。 S. albus/pSnogaoriの産物はどれもnogalose部分のC2'にmethoxy基を含むので、SnogYがC2'でのO-methylationを担う。 提唱経路schemeでは、aglyconeに付着されてからメチル化を受けるとされている。 Related Reference ACC Q83WF2 PmId PMID 19415708: Functional analys
- snogZ (Nogl_00420, AJ224512 43276-44511, +): putative glycosyltransferase. 2.3 modification addition of sugar moiety
  PMID 8668120: A gene cluster involved in nogalamycin biosynthesis from Streptomyces nogalater: sequence analysis and complementation of early-block mutations in the anthracycline pathway. (Mol Gen Genet. , 1996) PMID 11683270: The entire nogalamycin biosynthetic gene cluster of Streptomyces nogalater: characterization of a 20-kb DNA region and generation of hybrid structures. (Mol Genet Genomics. , 2001) PMID 22120896: Identification of late-stage glycosylation steps in the biosynthetic pathway of the anthracycline nogalamycin. (Chembiochem. , 2012) Curator's comment: [PMID: 8668120](1996) Streptomyces nogalaterのanthracycline生合成gene cluster 11kb領域(snoaE-snogZに相当)の配列解析など。 incomplete ORF snoZ. 詳細記載なし。 --- 同じ著者らの続報 [PMID: 11683270](2001) S. nogalater genomic DNA fragmentの配列解析と、異種性発現による産物解析。 nogalamycin生合成に関する20ORFsが明らかになった。 snogZは、snogE, snogDとはPKSを挟んで反対側にあるglycosylTF(K.palmu et al., unpublished result; Acc. AJ224512)。 snogDの産物は、MtmGIII, TylMII に似ている。 sno clusterには3つのGTsが同定されている(snogE, D, Z)が配列解析からは基質特定ができなかった。 --- [PMID: 22120896](2012) aglycone生合成とdeoxysugar形成に必要な29ORFsを含むpSnogaoriを異種ホストS. albusに導入。 ・3',4'-demethoxynogalose-1-hydroxynogalamycinone ・nogalamineがC-C結合ありrhodosamineで置換されたnogalamycin R ・nogalamineがC-C結合なし2-deoxyfucoseで置換されたnogalamycin F がS. albus/pSnogaoriで産生された。 pSnogaoriにはGT候補snogZが含まれないが上記産物を得るので、deoxysugarの付着とC-C結合の形成にsnogZは必要ない。 Related Reference ACC Q194P9 NITE Mith_00260 PmId PMID 10660060: Characterization of two glycosyltransferases involved in early glycos
- snorO (Nogl_00430, AJ224512 46854-44515, -): putative UvrA-like protein. 4.4 resistance
  PMID 11683270: The entire nogalamycin biosynthetic gene cluster of Streptomyces nogalater: characterization of a 20-kb DNA region and generation of hybrid structures. (Mol Genet Genomics. , 2001) Curator's comment: S. nogalater genomic DNA fragmentの配列解析と、異種性発現による産物解析。 nogalamycin生合成に関する20ORFsが明らかになった。 sno clusterの右端っぽいのがsnorO. snorOは他の状況で特徴づけされたresistance gene(K.palmu et al., unpublished results)。 Related Reference ACC B5LSY9 PmId Curator's comment: Blast 3rd, id75%, 0.0 Planobispora rosea ABC transporter ATP-binding protein S. coleicolorのputative membrane proteinと、S. nogalaterのnogalamycin resistance protein SnorOに高い類似性を持つタンパクが抗菌活性をもたらす。 これらのタンパクをコードする2つのORFsは、S. lividansにおいてthiostreptonの細胞内量と貯蔵を増やす。 ACC Q54827 NITE Adria_00370 PmId PMID 8655504: The Streptomyces peucetius drrC gene encodes a UvrA-like protein involved in daunorubicin resistance and production. (J Bacteriol. , 1996) PMID 9835035: The DrrC protein of Streptomyces peucetius, a UvrA-like protein, is a DNA-binding protein whose gene is induced by daunorubicin. (FEMS Microbiol Lett. , 1998) Curator's comment: Blast 86th, id54%, 0.0 Streptomyces peucetius_drrC Daunorubicin resistance protein -- [PMID: 8655504](1996) DrrCはDNAの除去修復に関連するE.coli_UvrAに強いAA配列類似あり。 S.lividansへのdrrC導入はDNR抵抗性を与える。 DNR and DXR antiporterによって抵抗性をもたらすDrrABのシステムと異なり、たぶんゲノムDNAへのDNR and DXRの結合を抑制または不安定化をしうる。 -- 同じ著者らの続報 [PMID: 9835035](1998) E.coliで発現して得たDrrCは、ATPとDNRの存在下でのみ、DNR産生遺伝子のpromoter領域を含むDNA segmentを結合。 S.peucetiusにおけるDrrCの出現はDNR産生の開始と同時に

PKS Type: TypeII
Starter Unit: acetyl-CoA
Chain Length: 10
Sugar Unit: nogalamine, nogalose
Classification: Anthracycline
Activity: Antibacterial, Antitumor, Toxic
Composition: C39H49NO16, Nogalamycin

References
A gene cluster involved in nogalamycin biosynthesis from Streptomyces nogalater: sequence analysis and complementation of early-block mutations in the anthracycline pathway. Ylihonko K, Tuikkanen J, Jussila S, Cong L, Mantsala P. Mol Gen Genet. 251 (1996) 113-20, PMID 8668120
Isolation and characterization of 8-demethoxy steffimycins and generation of 2,8-demethoxy steffimycins in Streptomyces steffisburgensis by the nogalamycin biosynthesis genes. Kunnari T, Tuikkanen J, Hautala A, Hakala J, Ylihonko K, Mantsala P. J Antibiot (Tokyo). 50 (1997) 496-501, PMID 9268006
Characterization of Streptomyces nogalater genes encoding enzymes involved in glycosylation steps in nogalamycin biosynthesis. Torkkell S, Ylihonko K, Hakala J, Skurnik M, Mantsala P. Mol Gen Genet. 256 (1997) 203-9, PMID 9349712
Identification of a cyclase gene dictating the C-9 stereochemistry of anthracyclines from Streptomyces nogalater. Torkkell S, Kunnari T, Palmu K, Hakala J, Mantsala P, Ylihonko K. Antimicrob Agents Chemother. 44 (2000) 396-9, PMID 10639368
The entire nogalamycin biosynthetic gene cluster of Streptomyces nogalater: characterization of a 20-kb DNA region and generation of hybrid structures. Torkkell S, Kunnari T, Palmu K, Mantsala P, Hakala J, Ylihonko K. Mol Genet Genomics. 266 (2001) 276-88, PMID 11683270
Studies on a second and third ring cyclization in anthracycline biosynthesis. Hautala A, Torkkell S, Raty K, Kunnari T, Kantola J, Mantsala P, Hakala J, Ylihonko K. J Antibiot (Tokyo). 56 (2003) 143-53, PMID 12715874
Structure of the polyketide cyclase SnoaL reveals a novel mechanism for enzymatic aldol condensation. Sultana A, Kallio P, Jansson A, Wang JS, Niemi J, Mantsala P, Schneider G. EMBO J. 23 (2004) 1911-21, PMID 15071504
Crystal structure of the polyketide cyclase AknH with bound substrate and product analogue: implications for catalytic mechanism and product stereoselectivity. Kallio P, Sultana A, Niemi J, Mantsala P, Schneider G. J Mol Biol. 357 (2006) 210-20, PMID 16414075
Crystal structures of SnoaL2 and AclR: two putative hydroxylases in the biosynthesis of aromatic polyketide antibiotics. Beinker P, Lohkamp B, Peltonen T, Niemi J, Mantsala P, Schneider G. J Mol Biol. 359 (2006) 728-40, PMID 16650858
Expression, purification and crystallization of the cofactor-independent monooxygenase SnoaB from the nogalamycin biosynthetic pathway. Koskiniemi H, Grocholski T, Schneider G, Niemi J. Acta Crystallogr Sect F Struct Biol Cryst Commun. 65 (2009) 256-9, PMID 19255477
Crystal structure of the cofactor-independent monooxygenase SnoaB from Streptomyces nogalater: implications for the reaction mechanism. Grocholski T, Koskiniemi H, Lindqvist Y, Mantsala P, Niemi J, Schneider G. Biochemistry. 49 (2010) 934-44, PMID 20052967
Identification of late-stage glycosylation steps in the biosynthetic pathway of the anthracycline nogalamycin. Siitonen V, Claesson M, Patrikainen P, Aromaa M, Mantsala P, Schneider G, Metsa-Ketela M. Chembiochem. 13 (2012) 120-8, PMID 22120896
SnoaW/SnoaL2: a different two-component monooxygenase. Bechthold A, Yan X. Chem Biol. 19 (2012) 549-51, PMID 22633406
Discovery of a two-component monooxygenase SnoaW/SnoaL2 involved in nogalamycin biosynthesis. Siitonen V, Blauenburg B, Kallio P, Mantsala P, Metsa-Ketela M. Chem Biol. 19 (2012) 638-46, PMID 22633415
Crystal structure of the glycosyltransferase SnogD from the biosynthetic pathway of nogalamycin in Streptomyces nogalater. Claesson M, Siitonen V, Dobritzsch D, Metsa-Ketela M, Schneider G. FEBS J. 279 (2012) 3251-63, PMID 22804797
Divergent non-heme iron enzymes in the nogalamycin biosynthetic pathway. Siitonen V, Selvaraj B, Niiranen L, Lindqvist Y, Schneider G, Metsa-Ketela M. Proc Natl Acad Sci U S A. 113 (2016) 5251-6, PMID 27114534
Monooxygenase Substrates Mimic Flavin to Catalyze Cofactorless Oxygenations. Machovina MM, Usselman RJ, DuBois JL. J Biol Chem. 291 (2016) 17816-28, PMID 27307041